A KEGG ortholog group

[Pathways]
Type I polyketide structures (map01052)

[Functional classification]
KEGG Orthology (KO) > Brite Hierarchies > Protein families: metabolism > Polyketide biosynthesis proteins
Polyketide biosynthesis proteins > Polyketide synthase (PKS) > Modular type I PKS > cis-AT PKS > Mycolactone PKS

Name of this ortholog: mycolactone core lactone polyketide synthase MlsA1
KEGG ortholog K16418
Symbol: mlsA1

[References]
Stinear TP et al. Giant plasmid-encoded polyketide synthases produce the macrolide toxin of Mycobacterium ulcerans. Proc Natl Acad Sci U S A 101:1345-9 (2004) doi:10.1073/pnas.0305877101
Pidot SJ et al. Deciphering the genetic basis for polyketide variation among mycobacteria producing mycolactones. BMC Genomics 9:462 (2008) doi:10.1186/1471-2164-9-462
